Equation: (2R)-3-sulfolactate + NAD(+) = 3-sulfopyruvate + NADH + H(+)
Left side:
- (2R)-3-sulfolactate [(R)-3-sulfolactate]: CHEBI:58738; formula C3H4O6S, charge -2; SMILES O=C([O-])[C@@H](O)CS(=O)(=O)[O-]
- NAD(+) [NAD(1−)]: CHEBI:57540; formula C21H26N7O14P2, charge -1; SMILES NC(=O)c1ccc[n+]([C@@H]2O[C@H](COP(=O)([O-])OP(=O)([O-])OC[C@H]3O[C@@H](n4cnc5c(N)ncnc54)[C@H](O)[C@@H]3O)[C@@H](O)[C@H]2O)c1
Right side:
- 3-sulfopyruvate [3-sulfonatopyruvate(2−)]: CHEBI:57940; formula C3H2O6S, charge -2; SMILES O=C([O-])C(=O)CS(=O)(=O)[O-]
- NADH [NADH(2−)]: CHEBI:57945; formula C21H27N7O14P2, charge -2; SMILES NC(=O)C1=CN([C@@H]2O[C@H](COP(=O)([O-])OP(=O)([O-])OC[C@H]3O[C@@H](n4cnc5c(N)ncnc54)[C@H](O)[C@@H]3O)[C@@H](O)[C@H]2O)C=CC1
- H(+) [hydron]: CHEBI:15378; formula H, charge 1; SMILES [H+]
Reaction SMILES (left to right): O=C([O-])[C@@H](O)CS(=O)(=O)[O-].NC(=O)C1=CC=C[N+]([C@@H]2O[C@H](COP(=O)([O-])OP(=O)([O-])OC[C@H]3O[C@@H](N4C=NC5=C4N=CN=C5N)[C@H](O)[C@@H]3O)[C@@H](O)[C@H]2O)=C1>>O=C([O-])C(=O)CS(=O)(=O)[O-].NC(=O)C1=CN([C@@H]2O[C@H](COP(=O)([O-])OP(=O)([O-])OC[C@H]3O[C@@H](N4C=NC5=C4N=CN=C5N)[C@H](O)[C@@H]3O)[C@@H](O)[C@H]2O)C=CC1.[H+]
Status: approved, chemically balanced.
Specific form of: a (2S)-2-hydroxycarboxylate + NAD(+) = a 2-oxocarboxylate + NADH + H(+) (RHEA:34555)

Enzymes curated in Swiss-Prot (3 proteins, 3 organisms):
- Methanocaldococcus jannaschii (strain ATCC 43067 / DSM 2661 / JAL-1 / JCM 10045 / NBRC 100440) (Methanococcus jannaschii): comC (Q58820; physiological direction left-to-right; experimental; PMID:10850983)
- Methanothermus fervidus (strain ATCC 43054 / DSM 2088 / JCM 10308 / V24 S): mdh (P16142; experimental; PMID:10850983)
- Methanothermobacter thermautotrophicus (strain ATCC 29096 / DSM 1053 / JCM 10044 / NBRC 100330 / Delta H) (Methanobacterium thermoautotrophicum): comC (O27273; by similarity)

Literature: PMID:15758220, PMID:29234237

Enzyme classification: EC 1.1.1.337, L-2-hydroxycarboxylate dehydrogenase (NAD(+))
Gene Ontology function: GO:0102443 L-2-hydroxycarboxylate dehydrogenase (NAD+) activity
Cross-references: KEGG R07136; MetaCyc R230-RXN
Comment: (2R)-3-sulfolactate has the same stereo configuration as (2S)-2-hydroxycarboxylates.
Rhea entry RHEA:15533.
